MNXR195263: NADH kinase

Reaction: NADH (MNXM10) + tetraphosphate (MNXM169225) = 2 H(+) (MNXM1) + triphosphate (MNXM332) + NADPH (MNXM738702)
Mass and charge balanced.
EC numbers: 2.7.1.86 (NADH kinase)

The same reaction in each source database:
- SABIO-RK 15899: NADH + Tetrapolyphosphate = NADPH + Triphosphate
